Ortholog: thalianol hydroxylase
KEGG ortholog K22812
Symbol: CYP708A2

## Functional classification
* KEGG Orthology (KO) > Brite Hierarchies > Protein families: metabolism > Cytochrome P450
* Cytochrome P450 > Cytochrome P450, plant type > CYP708 family

## Genes in model organisms
* Arabidopsis thaliana (thale cress): CYP708A1, CYP708A3, AT3G44970, CYP708A2

## Cross-references
* GO: 0080004

## References
* Field B and Osbourn AE. Metabolic diversification--independent assembly of operon-like gene clusters in different plants. Science 320:543-7 (2008) PMID:18356490
